The Pore-forming Globin (Globin) Family (TC 1.A.107)

Transporter Classification Database family. Class 1: Channels/Pores; subclass 1.A: α-Type Channels.

Globins contain one or more cavities that control or affect such functions as ligand movement and ligand binding. Morrill and Kostellow 2016 reported that the extended globin family [cytoglobin (Cygb); neuroglobin (Ngb); myoglobin (Mb); hemoglobin (Hb) subunits Hba(alpha); and Hbb(beta)] contain either a transmembrane (TM) helix or pore-lining region as well as internal cavities. Protein motif/domain analyses indicate that Ngb and Hbb each contain 5 cholesterol-binding (CRAC/CARC) domains and 1 caveolin binding motif, whereas the Cygb dimer has 6 cholesterol-binding domains but lacks caveolin- binding motifs. Mb and Hba each exhibit 2 cholesterol-binding domains and also lack caveolin-binding motifs. The Hb αβ-tetramer contains 14 cholesterol-binding domains. Computer algorithms indicate that Cygb and Ngb cavities display multiple partitions and C-terminal pore-lining regions, whereas Mb has three major cavities plus a C-terminal pore-lining region. The Hb tetramer exhibits a large internal cavity but the subunits differ in that they contain a C-terminal TM helix (Hba) and pore-lining region (Hbb). The cavities include 43 of 190 Cygb residues, 38 of 151 of Ngb residues, 55 of 154 Mb residues, and 137 of 688 residues in the Hb tetramer. Each cavity complex includes 6 to 8 residues of the TM helix or pore-lining region and CRAC/CARC domains exist within all cavities. Erythrocyte Hb αβ-tetramers are largely cytosolic but also bind to a membrane anion exchange protein, 'band 3,' which contains a large internal cavity and 12 TM helices (5 being pore-lining regions). The Hba TM helix may be the erythrocyte membrane 'band 3' attachment site. 'Band 3' contributes 4 caveolin binding motifs and 10 CRAC/CARC domains. Cholesterol binding may create lipid-disordered phases that alter globin cavities and facilitate ligand movement, permitting ion channel formation and conformational changes that orchestrate anion and ligand (O2, CO2, NO) movement within the large internal cavities and channels of the globins (Morrill and Kostellow 2016).